Pathway figure: RKIP Regulates MAP Kinase Signaling in Cells with Defective B-Raf Activity
Paper: RKIP Regulates MAP Kinase Signaling in Cells with Defective B-Raf Activity. Lingchun Zeng, et al. Cell Signal. ;25(5):1156-1165. PMC3622756, Figure 8
Text mining of the figure suggests these Homo sapiens genes: MAPK1, RAF1, MAPK3, BRAF, MAP2K1, PEBP1, MAP2K2

Caption: (A) In normal conditions, activation of growth factor receptors (GFR) lead to activation of the MAPK (ERK) pathway mainly through B-Raf. In this condition Raf-1 is repressed by RKIP and only marginally participates in the signaling. (B) When B-Raf is depleted or deficient, signaling through MAPK is severely hindered since RKIP prevents full activation of Raf-1 and downstream phosphorylation of ERK. (C) When RKIP and B-Raf are deficient or depleted, signaling to ERK occurs through Raf-1. The thickness of the blue arrows is proportional to the intensity of the signaling.
